EC 2.4.1.12: cellulose synthase (UDP-forming)

Reaction catalysed:
- [(1->4)-beta-D-glucosyl](n) + UDP-alpha-D-glucose = [(1->4)-beta-D-glucosyl](n+1) + UDP + H(+)
Other names: UDP-glucose-beta-D-glucan glucosyltransferase; UDP-glucose--beta-glucan glucosyltransferase; UDP-glucose-cellulose glucosyltransferase
Comments:
- Involved in the synthesis of cellulose.
- A similar enzyme utilizes GDP-glucose (cf. EC 2.4.1.29).
Class: Transferases (EC 2.-.-.-) > Glycosyltransferases (EC 2.4.-.-) > Hexosyltransferases (EC 2.4.1.-)
Rhea reactions: [(1->4)-beta-D-glucosyl](n) + UDP-alpha-D-glucose = [(1->4)-beta-D-glucosyl](n+1) + UDP + H(+) (RHEA:19929)
Cofactors recorded on its proteins: Zn(2+) (25), Mn(2+) (25), Mg(2+) (12)
Pathways recorded on its proteins:
- Glycan metabolism; plant cellulose biosynthesis (25)
- Glycan metabolism; bacterial cellulose biosynthesis (13)
- Glycan metabolism; amoeba cellulose biosynthesis (1)

Swiss-Prot proteins (40 in 13 organisms):
- Arabidopsis thaliana (Mouse-ear cress): CESA1 (O48946), CESA2 (O48947), CESA3 (Q941L0), CESA4 (Q84JA6), CESA5 (Q8L778), CESA6 (Q94JQ6), CESA7 (Q9SWW6), CESA8 (Q8LPK5), CESA9 (Q9SJ22), CESA10 (Q9SKJ5)
- Dictyostelium discoideum (Social amoeba): dcsA (Q9U720)
- Escherichia coli (strain K12): bcsA (P37653)
- Escherichia coli O157:H7: bcsA (Q8X5L7)
- Komagataeibacter sucrofermentans (strain ATCC 700178 / DSM 15973 / CECT 7291 / JCM 9730 / LMG 18788 / BPR 2001) (Acetobacter xylinus subsp. sucrofermentans): bcsA (O82859)
- Komagataeibacter xylinus (Gluconacetobacter xylinus): acsAB (P0CW87), bcsA (P19449), bcsAI (Q9WX61), bcsABII-A (Q9RBJ2), bcsABII-B (Q9WX75)
- Novacetimonas hansenii (Komagataeibacter hansenii): acsAB (Q76KJ8), acsAII (Q59167)
- Oryza sativa subsp. indica (Rice): CESA1 (A2Y0X2), CESA2 (A2XN66), CESA4 (A2WV32), CESA5 (A2XNT2), CESA9 (A2Z1C8)
- Oryza sativa subsp. japonica (Rice): CESA1 (Q6AT26), CESA2 (Q84M43), CESA3 (Q69V23), CESA4 (Q5JN63), CESA5 (Q851L8), CESA6 (Q6YVM4), CESA7 (Q9AV71), CESA8 (Q84ZN6), CESA9 (Q69P51), CESA11 (Q69XK5)
- Pseudomonas fluorescens (strain SBW25): bcsA (P58931)
- Salmonella typhi: bcsA (Q8Z291)
- Salmonella typhimurium (strain LT2 / SGSC1412 / ATCC 700720): bcsA (Q93IN2)
- Xanthomonas citri pv. citri (strain 306): bcsA (P58932)
